CTP biosynthesis via salvage pathway in Limosilactobacillus reuteri (strain DSM 20016) (Lactobacillus reuteri)

Class: Pyrimidine metabolism

Sub-pathway: CTP from cytidine
Step 1 of 3: Uridine kinase, gene udk (Lreu_1215), UniProt A5VKU8, EC 2.7.1.48
  uridine + ATP = UMP + ADP + H(+) [RHEA:16825]
  cytidine + ATP = CMP + ADP + H(+) [RHEA:24674]
  Location: Cytoplasm
  Evidence for the pathway: by sequence model
